L-arginine biosynthesis in Burkholderia mallei (strain SAVP1)

Class: Amino-acid biosynthesis

Sub-pathway: L-arginine from L-ornithine and carbamoyl phosphate
Step 2 of 3: Argininosuccinate synthase, gene argG (BMASAVP1_A3032), UniProt A1V7X3, EC 6.3.4.5
  L-citrulline + L-aspartate + ATP = 2-(N(omega)-L-arginino)succinate + AMP + diphosphate + H(+) [RHEA:10932]
  Location: Cytoplasm
  Evidence for the pathway: by sequence model
Step 3 of 3: Argininosuccinate lyase, gene argH (BMASAVP1_A2295), UniProt A1V5V1, EC 4.3.2.1
  2-(N(omega)-L-arginino)succinate = fumarate + L-arginine [RHEA:24020]
  Location: Cytoplasm
  Evidence for the pathway: by sequence model

Sub-pathway: N(2)-acetyl-L-ornithine from L-glutamate
Step 2 of 4: Acetylglutamate kinase, gene argB (BMASAVP1_A2910), UniProt A1V7K1, EC 2.7.2.8
  N-acetyl-L-glutamate + ATP = N-acetyl-L-glutamyl 5-phosphate + ADP [RHEA:14629]
  Location: Cytoplasm
  Function: Catalyzes the ATP-dependent phosphorylation of N-acetyl-L-glutamate.
  Evidence for the pathway: by sequence model
